Organism: Lacticaseibacillus casei (strain BL23) (Lactobacillus casei)

Member: D-alanine--D-alanine ligase, gene ddl (LCABL_01350), UniProt B3W7C1, EC 6.3.2.4
  2 D-alanine + ATP = D-alanyl-D-alanine + ADP + phosphate + H(+) [RHEA:11224]
  Cofactors: Mg(2+), Mn(2+)
  Location: Cytoplasm
  Function: Cell wall formation.
  Evidence for the pathway: by sequence model
Member: UDP-N-acetylmuramate--L-alanine ligase, gene murC (LCABL_19300), UniProt B3WF58, EC 6.3.2.8
  UDP-N-acetyl-alpha-D-muramate + L-alanine + ATP = UDP-N-acetyl-alpha-D-muramoyl-L-alanine + ADP + phosphate + H(+) [RHEA:23372]
  Location: Cytoplasm
  Evidence for the pathway: by sequence model
Member: UDP-N-acetylmuramoylalanine--D-glutamate ligase, gene murD (LCABL_15010), UniProt B3WDY1, EC 6.3.2.9
  UDP-N-acetyl-alpha-D-muramoyl-L-alanine + D-glutamate + ATP = UDP-N-acetyl-alpha-D-muramoyl-L-alanyl-D-glutamate + ADP + phosphate + H(+) [RHEA:16429]
  Location: Cytoplasm
  Function: Cell wall formation. Catalyzes the addition of glutamate to the nucleotide precursor UDP-N-acetylmuramoyl-L-alanine (UMA).
  Evidence for the pathway: by sequence model
Member: UDP-N-acetylglucosamine--N-acetylmuramyl-(pentapeptide) pyrophosphoryl-undecaprenol N-acetylglucosamine transferase, gene murG (LCABL_15020), UniProt B3WDY2, EC 2.4.1.227
  Mur2Ac(oyl-L-Ala-gamma-D-Glu-L-Lys-D-Ala-D-Ala)-di-trans,octa-cis-undecaprenyl diphosphate + UDP-N-acetyl-alpha-D-glucosamine = beta-D-GlcNAc-(1->4)-Mur2Ac(oyl-L-Ala-gamma-D-Glu-L-Lys-D-Ala-D-Ala)-di-trans,octa-cis-undecaprenyl diphosphate + UDP + H(+) [RHEA:23192]
  Location: Cell membrane; Peripheral membrane protein; Cytoplasmic side
  Evidence for the pathway: by sequence model

Pathway: peptidoglycan biosynthesis (cell wall biogenesis) in Lacticaseibacillus casei (strain BL23) (Lactobacillus casei).
